Effect of Nitric Oxide Pathway Inhibition on the Evolution of Anaphylactic Shock in Animal Models: A Systematic Review
Effect of Nitric Oxide Pathway Inhibition on the Evolution of Anaphylactic Shock in Animal Models: A Systematic Review. Maryam Alfalasi, et al. Biology (Basel). 2022 Jun;11(6):919. PMC9228251, F5

Molecular processes involved in the production of NO in endothelial cells and induction of vasodilation in smooth muscle cells.In response to environmental, neuronal, humoral or mechanical stimuli (e.g., ACh, bradykinin or shear stress), NO is synthesized in endothelial cells (EC) from l-arginine (l-Arg) by the activated form of endothelial NO synthase. NO diffuses to neighboring vascular smooth muscle cells (VSMC) where it activates soluble guanylate cyclase (sGC), which subsequently increases the intracellular cGMP production from GTP. B, basal form; 6c, 6-coordinate form; 5c, 5-coordinate form (fully activated). NO may directly (or via a pathway other than producing cGMP) regulate certain target proteins (e.g., Ca2+-activated K+ (KCa) channel). cGMP activates cGMP-dependent protein kinase (PKG), which regulates numerous target proteins, e.g., KCa channel current (IKCa), L-type Ca2+ channel current (ICaL), sarcolemma Ca2+-ATPase pump (ICaP), and myosin light chain phosphatase (MLCP), which leads to VSMC relaxation. cGMP is degraded into GMP by cyclic nucleotide phosphodiesterases (PDEs). Contractile kinetics shows that Ca2+ and cGMP co-mediated MLC phosphorylation and cross-bridge attachment. M, fraction of the free form of myosin light chain; Mp, fraction of phosphorylated myosin, AMp, fraction of myosin attached to actin filament; AM, fraction of attached myosin cross-bridges but dephosphorylated, namely, latch state. Total myosin is conserved, i.e., M + Mp + AMp + AM = 1. Note that VSMC is connected to EC via myoendothelial gap junctions. R, hormone receptors on EC membrane; CaM, calmodulin; MLCK, myosin light chain kinase; Iup, sarcoplasmic reticulum Ca2+ uptake current; Irel, sarcoplasmic reticulum Ca2+ release current; IP3, inositol 1,4,5-trisphosphate. Drugs blocking the production of NO (L-NAME, NG-nitro-L-arginine methyl ester; indigo carmine) and soluble guanylate cyclase, sGC (ODQ, 1H-[1,2,4] Oxadiazole [4,3-a] quinoxalin-1-one; methylene blue); cyclic adenosine monophosphate (cAMP). Aminoguanidine hydrochloride blocks inducible NOS. 7-Nitroindazole (7-NI) inhibits neuronal NOS. Copyright authorization for the figure and explanatory text re-use was requested through Copyright Clearance Center and granted by the American Physiological Society (APS). The paper is cited in reference []. We adapted the figure by adding the drugs that inhibit different NO pathways.

Text mining of the figure suggests these Mus musculus genes: Ik, am, Mp
